Reaction: methyl (2E,6E)-farnesoate (MNXM5369) = (2E,6E)-farnesoate (MNXM735429)
Not balanced or not checked.
Compounds:
- methyl (2E,6E)-farnesoate (MNXM5369; chebi:80535), C16H26O2, charge 0, SMILES COC(=O)/C=C(\C)CC/C=C(\C)CCC=C(C)C
- (2E,6E)-farnesoate (MNXM735429; chebi:83276), C15H23O2, charge -1, SMILES CC(C)=CCC/C(C)=C/CC/C(C)=C/C(=O)[O-]

The same reaction in each source database:
- ModelSEED: Farnesoic acid = Methyl farnesoate

Names: R08147

Source identifiers: ModelSEED rxn11533
MetaNetX MNXR136687
